BSG
Organism: Homo sapiens
Protein name: Basigin

Receptors in cell-cell communication lists:
SELE (E-selectin): listed by CellTalkDB, Cellinker (via LIANA), ConnectomeDB2025, ICELLNET v2, LRdb, connectomeDB2020; Cell adhesion; plasma membrane ligand; PMID 19443639
KDR (Vascular endothelial growth factor receptor 2): listed by ConnectomeDB2025, ICELLNET v2; Growth factor: VEGF family; PMID 25825981
SLC16A1 (Monocarboxylate transporter 1): listed by LIANA consensus, connectomeDB2020; plasma membrane ligand; PMID 21792931
SLC16A7 (Monocarboxylate transporter 2): listed by LIANA consensus, connectomeDB2020; plasma membrane ligand; PMID 21792931
CAV1 (Caveolin-1): listed by ConnectomeDB2025; PMID 15201341
GP6 (Platelet glycoprotein VI): listed by ConnectomeDB2025; PMID 19350111